Subunit: TSEN2
Organism: Homo sapiens

Complexes listed under this subunit:
1. HT_SC_Cluster204: TSEN54, TSEN2 [Compleat]
2. TSEN54, TSEN2, TSEN15, TSEN34 [PDB; PDB:7zrz, PDB:7uxa, PDB:8iss]
3. tRNA-intron endonuclease complex: MYOD1, TSEN54, TSEN2, TSEN34 [Compleat; PMID 9200603]